Organism: Dictyostelium discoideum (Social amoeba)

Sub-pathway: GMP from XMP (L-Gln route)
Step 1 of 1: GMP synthase [glutamine-hydrolyzing], gene guaA, UniProt P32073, EC 6.3.5.2
  XMP + L-glutamine + ATP + H2O = GMP + L-glutamate + AMP + diphosphate + 2 H(+) [RHEA:11680]

Pathway: GMP biosynthesis (purine metabolism) in Dictyostelium discoideum (Social amoeba).
